Organism: Bos taurus
Type: enzyme
General function: Involved in protein dimerization activity
Specific function: Phosphorylation-dependent transcription factor that stimulates transcription upon binding to the DNA cAMP response element (CRE), a sequence present in many viral and cellular promoters. Transcription activation is enhanced by the TORC coactivators which act independently of Ser-117 phosphorylation. Involved in different cellular processes including the synchronization of circadian rhythmicity and the differentiation of adipose cells.

## Associated metabolites
Cyclic AMP; Magnesium

Protein: Cyclic AMP-responsive element-binding protein 1 (gene CREB1, UniProt P27925, BMDBP01589)